Pathway: phospholipid metabolism
Organism: Cupriavidus necator (strain ATCC 17699 / DSM 428 / KCTC 22496 / NCIMB 10442 / H16 / Stanier 337) (Ralstonia eutropha)

Class: Lipid metabolism

Member: Phosphate acyltransferase, gene plsX (H16_A2570), UniProt Q0K8L8, EC 2.3.1.274
  a fatty acyl-[ACP] + phosphate = an acyl phosphate + holo-[ACP] [RHEA:42292]
  Location: Cytoplasm
  Function: Catalyzes the reversible formation of acyl-phosphate (acyl-PO(4)) from acyl-[acyl-carrier-protein] (acyl-ACP). This enzyme utilizes acyl-ACP as fatty acyl donor, but not acyl-CoA.
  Evidence for the pathway: by sequence model
Member: Glycerol-3-phosphate acyltransferase, gene plsY (H16_A0588), UniProt Q0KE35, EC 2.3.1.275
  an acyl phosphate + sn-glycerol 3-phosphate = a 1-acyl-sn-glycero-3-phosphate + phosphate [RHEA:34075]
  Location: Cell inner membrane; Multi-pass membrane protein
  Function: Catalyzes the transfer of an acyl group from acyl-phosphate (acyl-PO(4)) to glycerol-3-phosphate (G3P) to form lysophosphatidic acid (LPA). This enzyme utilizes acyl-phosphate as fatty acyl donor, but not acyl-CoA or acyl-ACP.
  Evidence for the pathway: by sequence model
